Relations of Homo sapiens doxorubicinol in Comparative Toxicogenomics Database, through Pathway Commons

doxorubicinol is produced from doxorubicin.